A KEGG ortholog group

[Diseases]
  Cranioectodermal dysplasia (H00529)
  Nephronophthisis (H00537)
  Senior-Loken syndrome (H00538)
  Asphyxiating thoracic dystrophy (H00751)
  Spermatogenic failure (H01282)
  Short-rib thoracic dysplasia (H02157)

[Functional classification]
  KEGG Orthology (KO) > Brite Hierarchies > Protein families: signaling and cellular processes > Cilium and associated proteins
  Cilium and associated proteins > Primary cilia and associated proteins > Intraflagellar transport (IFT) complex A

This ortholog is WD repeat-containing protein 19.
KEGG ortholog K19671
Symbol: WDR19, IFT144

[Genes in model organisms]
  Homo sapiens (human): WDR19
  Mus musculus (house mouse): Wdr19
  Drosophila melanogaster (fruit fly): Oseg6
  Caenorhabditis elegans (nematode): dyf-2
  Rattus norvegicus (rat): Wdr19
  Danio rerio (zebrafish): wdr19

[References]
  Bredrup C et al. Ciliopathies with Skeletal Anomalies and Renal Insufficiency due to Mutations in the IFT-A Gene WDR19. Am J Hum Genet 89:634-43 (2011) doi:10.1016/j.ajhg.2011.10.001
